pentabromodiphenyl ether
organism not stated, Comparative Toxicogenomics Database, MeSH C086401

Interactions in context:
- pentabromodiphenyl ether binds to and results in decreased activity of AR protein (PMID 24055644)
